Relations of Homo sapiens TKT in PathBank, through Pathway Commons
These relations were computed from reaction records, so a cited paper may support only one of the underlying steps.

TKT catalyses a step that follows the step catalysed by TPI1.
TKT catalyses a step that precedes the step catalysed by PFKM [PMID 2960695, 4241008, 6444721, 6451249, 7825568, 8117307 and 2 more]; TPI1 [PMID 999838, 6434534, 8419340, 8571957, 9357955, 16511037].